Relations of Homo sapiens RPS3AP25 in Comparative Toxicogenomics Database, through Pathway Commons

RPS3AP25 is affected by butan-1-ol [PMID 29432896].